SynGO synapse annotation of CALY
Organism: Homo sapiens
Type: Gene Ontology causal activity model
Rationale: Fig.2: "Ultrastructural localization of calcyon in the macaque prefrontal cortex" - "vesicular intracellular organelles indicative of the endocytic and/or recycling machinery (28, 29) were labeled in extrasynaptic and intracellular regions of spines (Fig. 2B), dendrites (Fig. 2D), and axon terminals (Fig. 2C).The association of calcyon immunoreactivity to the intracellular side of the plasma membrane (Fig. 2, B-D) and the absence of labeling of the multivesicular bodies (MVB; Fig. 2, B and D) and of the synaptic membrane specialization of axon terminals and dendrites (Fig. 2, B-D) further support the observation that calcyon specifically localizes to intracellular endocytic pathways within neurons of the primate prefrontal cortex. Collectively, the above EM data highlight the potential for calcyon to regulate clathrin-mediated vesicle trafficking in neurons at several points along the endocytic and late secretory pathways (30)." Fig.3: "Association of calcyon with LC, and CCVs in mammalian cells" - "Further, there was a high degree of overlap in the LC and calcyon puncta in neuronal dendrites, spines, and cell bodies (Fig. 3, A-C). Quantitation of the dendritic distribution revealed that the vast majority (~80%) of calcyon-labeled puncta are also labeled by LC or abut LC-labeled puncta (Fig. 3D).". Experimental description: - "Electron Microscopy-Animals used for immunohistochemistry were housed and treated according to federal and institutional guidelines. Two adult rhesus monkeys (Macaca mulatta) were transcardially..." - "Neocortical neuronal cultures were prepared from embryonic day 16 mice as described (17)" - "Myc epitope-tagged cDNA of human calcyon and light chain a (GenBank accession number AF225903 and NM_007096, respectively). ..."
Gene products: CALY

Annotated activities:
1. activity of CALY [cell-based assay, confocal microscopy, direct assay, electron microscopy, immunodetection assay, over expression analysis: PMID 16595675]
   occurs in: postsynaptic endocytic zone (part of neocortex) [PMID 16595675]